Curated chemical-gene interactions, Comparative Toxicogenomics Database
Organism: organism not stated

Effects on cell and tissue processes:
- the compound results in decreased membrane lipid catabolic process (PMID 9050216)

Compound: Nitric Oxide Donors (MeSH D020030)
